Reaction: D-glucose 6-phosphate + 4-nitrophenol = 4-Nitrophenyl beta-D-glucopyranoside 6-phosphate + H2O
Not balanced or not checked.

The same reaction in each source database:
- SABIO-RK: H2O + 4-Nitrophenyl beta-D-glucopyranoside 6-phosphate = D-Glucose 6-phosphate + p-Nitrophenol

Names: 6-phospho-beta-galactosidase; 6-phospho-beta-glucosidase
EC numbers: 3.2.1.85 (6-phospho-beta-galactosidase); 3.2.1.86 (6-phospho-beta-glucosidase)
Source identifiers: SABIO-RK 6847
MetaNetX MNXR132991
